Organism: Homo sapiens

Regulation collected from pathway and interaction resources:
1. PRKCD (Protein kinase C delta type) inhibits (majority of sources) or activates [this gene product] [PhosphoSite, REACH, RLIMS-P, SIGNOR, iPTMnet; PMID 11121119, 15134451, 18445579, 20079747, 22456184, 22493448, 23213108, 23942052, 24116014, 24585778, 24657721, 25024212, 25252176, 25320082, 27557662, 28018230, 32086378, 8543035, 18550549, 19366211]
2. PRKCA (Protein kinase C alpha type) inhibits (majority of sources) or activates [this gene product] [HINT, HPRD, PhosphoPoint, PhosphoSite, REACH, SIGNOR, iPTMnet, phosphoELM; PMID 11121119, 11904166, 14596793, 15134451, 2584239, 8798526, 9346285, 12551921, 7592712, 8543035, 12044157, 24466001, 25771144, 15769444, 21927813]
3. PRKACA (cAMP-dependent protein kinase catalytic subunit alpha) activates [this gene product] [KEGG, PhosphoSite, Reactome, SIGNOR, iPTMnet, phosphoELM; PMID 11121119, 11904166, 14596793, 15049709, 15134451, 15507454, 15623438, 15840586, 7592712, 8543035, 9346285, 15769444]
4. PRKD1 (Serine/threonine-protein kinase D1) acts on [this gene product] [REACH, dbPTM, iPTMnet; PMID 17322173, 15514163, 2226863, 9346285]
5. PAK3 (Serine/threonine-protein kinase PAK 3) inhibits [this gene product] [PhosphoPoint, PhosphoSite, RLIMS-P, SIGNOR, dbPTM, iPTMnet, phosphoELM; PMID 12242269, 15769444, 20540949]
6. PRKCB (Protein kinase C beta type) inhibits [this gene product] [NetworKIN, SIGNOR, iPTMnet; PMID 17570479, 15769444, 17010989]
7. PRKCE (Protein kinase C epsilon type) acts on [this gene product] [PhosphoPoint, PhosphoSite, iPTMnet, phosphoELM; PMID 12551921, 15134451, 2584239]
8. STK4 (Serine/threonine-protein kinase 4) activates [this gene product] [PhosphoSite, SIGNOR, Wang, dbPTM, iPTMnet; PMID 18986304, 22972900]
9. TNNI3K (Serine/threonine-protein kinase TNNI3K) acts on [this gene product] [HPRD, Lit-BM-17, PhosphoPoint; PMID 12721663, 23369981]
10. PPP1CA (Serine/threonine-protein phosphatase PP1-alpha catalytic subunit) acts on [this gene product] [DEPOD; PMID 16585947]
11. PPP1CB (Serine/threonine-protein phosphatase PP1-beta catalytic subunit) acts on [this gene product] [DEPOD; PMID 16585947]
12. PPP1CC (Serine/threonine-protein phosphatase PP1-gamma catalytic subunit) acts on [this gene product] [DEPOD; PMID 16585947]
13. PPP2CA (Serine/threonine-protein phosphatase 2A catalytic subunit alpha isoform) inhibits [this gene product] [SIGNOR; PMID 15769444]
14. PRKCG (Protein kinase C gamma type) inhibits [this gene product] [SIGNOR, iPTMnet; PMID 15769444]
15. PRKG1 (cGMP-dependent protein kinase 1) activates [this gene product] [SIGNOR, iPTMnet; PMID 15769444]
16. Signalling regulators without a cited paper, each inhibits [this gene product]: PPP2R3B [KEGG]
17. Signalling regulators without a cited paper, each acts on [this gene product]: PRKAA1 [PhosphoSite, iPTMnet]
18. MEF2A (Myocyte-specific enhancer factor 2A) induces transcription of [this gene product] [ExTRI, TRRUST, DoRothEA confidence D; PMID 10652194, 9738004]
19. SP1 (Transcription factor Sp1) induces transcription of [this gene product] [TRRUST, DoRothEA confidence D; PMID 10652194]
20. YY1 (Transcriptional repressor protein YY1) represses transcription of [this gene product] [ExTRI, GEREDB, NTNU.Curated; PMID 19013134]
21. Dephosphorylation at Ser23 by PPP2CA [SIGNOR; PMID 15769444]
22. Phosphorylation at Ser23 by PRKACA [KEA, PhosphoSite, Reactome, SIGNOR; PMID 11121119, 11904166, 14596793, 15134451, 15507454, 15623438, 15840586, 7592712, 8543035, 9346285, 15769444]; PRKCA [HPRD, KEA, PhosphoSite, REACH, SIGNOR; PMID 11121119, 11904166, 14596793, 15134451, 8543035, 9346285, 21927813]; PRKD1 [REACH, dbPTM; PMID 17322173, 15514163, 2226863, 9346285]; PRKCD [PhosphoSite, REACH, RLIMS-P, SIGNOR; PMID 18550549, 19366211]; PRKG1 [SIGNOR; PMID 15769444]; PPP2CA [SIGNOR; PMID 15769444]; PRKAA1 [PhosphoSite]
23. Dephosphorylation at Ser24 by PPP2CA [SIGNOR; PMID 15769444]
24. Phosphorylation at Ser24 by PRKACA [KEA, PhosphoSite, Reactome, SIGNOR; PMID 11121119, 11904166, 14596793, 15134451, 15507454, 15623438, 15840586, 7592712, 8543035, 9346285, 15769444]; PRKCA [HPRD, KEA, PhosphoSite, SIGNOR; PMID 11121119, 11904166, 14596793, 15134451, 8543035, 9346285]; PRKD1 [dbPTM; PMID 15514163, 2226863, 9346285]; PRKG1 [SIGNOR; PMID 15769444]; PPP2CA [SIGNOR; PMID 15769444]; PRKCD [PhosphoSite, SIGNOR; PMID 18550549]; PRKAA1 [PhosphoSite]; MYLK3 [PhosphoSite]
25. Phosphorylation at Tyr26 by PRKACA [KEA; PMID 15049709]
26. Phosphorylation at Tyr29 by PRKACA [KEA; PMID 15049709]
27. Phosphorylation at Thr31 by STK4 [PhosphoSite, SIGNOR, dbPTM; PMID 18986304]
28. Phosphorylation at Ser39 by PRKACA [KEA, PhosphoSite; PMID 11121119]; PRKCA [SIGNOR; PMID 11121119]
29. Phosphorylation at Ser42 by PRKCA [HPRD, KEA, PhosphoSite, SIGNOR; PMID 15134451, 2584239, 15769444]; PRKCB [SIGNOR; PMID 15769444]; PRKCG [SIGNOR; PMID 15769444]
30. Phosphorylation at Ser44 by PRKCA [HPRD, KEA, PhosphoSite, SIGNOR; PMID 12551921, 15134451, 2584239, 15769444]; PRKCE [KEA, PhosphoSite, phosphoELM; PMID 12551921, 15134451, 2584239]; PRKCB [SIGNOR; PMID 15769444]; PRKCG [SIGNOR; PMID 15769444]
31. Phosphorylation at Thr51 by STK4 [PhosphoSite, SIGNOR, dbPTM; PMID 18986304]
32. Phosphorylation at Ser77 by PRKCA [HPRD, KEA, SIGNOR; PMID 2584239]
33. Phosphorylation at Thr129 by STK4 [PhosphoSite, SIGNOR, dbPTM; PMID 18986304]
34. Phosphorylation at Thr143 by PRKCD [PhosphoSite, SIGNOR; PMID 18550549, 24585778]; STK4 [PhosphoSite, SIGNOR, dbPTM; PMID 18986304]; PRKCA [HPRD, KEA, PhosphoSite; PMID 2584239]; PRKCB [SIGNOR; PMID 17010989]
35. Phosphorylation at Ser150 by PAK3 [KEA, RLIMS-P, SIGNOR, dbPTM, phosphoELM; PMID 12242269, 15769444, 20540949]; PRKAA1 [PhosphoSite]
36. Phosphorylation at Ser166 by PRKACA [KEA, PhosphoSite; PMID 11121119]; PRKCA [SIGNOR; PMID 11121119]
37. Phosphorylation at Ser199 by PRKCA [PhosphoSite]
38. Binding partners, no direction known: PKD2 [HPRD, Lit-BM-17; PMID 12525172]; PKD2L1 [HPRD, Lit-BM-17; PMID 12809519]; RCAN3 [HPRD, Lit-BM-17; PMID 16516408]; TNNC1 [BioGRID, HINT, HPRD, IntAct, KEGG, Lit-BM-17; PMID 12060657, 12122471, 12939162, 15049709, 15134451, 7957210, 10387074, 11904166, 12732641, 12840750, 16302972, 18986304, 19472326, 20116385, 20801130, 25996354, 29997244, 31919429, 32521240, 33961781, 9346285, 9560191]; [this gene product] [HINT, HPRD; PMID 12060657, 12840750]; TNNT2 [BioGRID, HINT, HPRD, KEGG; PMID 11904166, 12840750, 18986304, 31919429, 32521240, 9219516, 9560191]; TPM1 [HINT, KEGG; PMID 31919429, 32521240]; TRIM63 [HINT, Lit-BM-17, SPIKE; PMID 17426036, 18157088]

Intercellular roles and location: intracellular

Target: TNNI3
Identifier: P19429
Protein name: Troponin I, cardiac muscle